Organism: Homo sapiens

Regulation collected from pathway and interaction resources:
AR (Androgen receptor) regulates transcription of [this gene product] [HTRIdb; PMID 20610535]
GATA3 (Trans-acting T-cell-specific transcription factor GATA-3) induces transcription of [this gene product] [HTRI, HTRIdb, DoRothEA confidence D; PMID 19559773]

Target: FAM169BP
Identifier: Q8N8A8
Protein name: Protein FAM169BP